Ccne2 (MGI:MGI:1329034)
GO-CAM causal activity model. Organism: Mus musculus.

Annotated activities:
- Ccne2 has cyclin-dependent protein serine/threonine kinase regulator activity [direct assay: PMID 9840927]
- Ccne2 acts causally upstream of or within telomere maintenance [genetic interaction: PMID 24586195]
- Ccne2 acts causally upstream of or within chromosome organization involved in meiotic cell cycle [genetic interaction: PMID 24586195]
- Ccne2 acts causally upstream of or within homologous chromosome pairing at meiosis [genetic interaction: PMID 24586195]
- Ccne2 acts causally upstream of or within DNA replication initiation [mutant phenotype: PMID 12941272]
- Ccne2 acts causally upstream of or within regulation of cell cycle [direct assay: PMID 9840927]
- Ccne2 acts causally upstream of or within regulation of protein localization [genetic interaction: PMID 24586195]
Other statements:
- Ccne2 (part of cyclin E2-CDK2 complex) [direct assay: PMID 7739547]